BCKDHB (Homo sapiens): relations recorded in Recon X
These relations were computed from reaction records, so a cited paper may support only one of the underlying steps.

BCKDHB catalyses a step that follows the step catalysed by ABCA1 [PMID 14770309, 14770310]; ACAA2 [PMID 1429740, 2188967, 2699399, 2914958, 4721607, 7649996 and 17 more]; ACADM [PMID 9665099, 11013238]; ACADS [PMID 9665099, 11013238]; ACAT1 [PMID 676035, 1429740, 2188967, 2365818, 2699399, 2914958 and 10 more]; ACOT2 [PMID 1429740, 2188967, 2365818, 2699399, 2914958, 3718468 and 21 more]; ACOT7 [PMID 1429740, 2365818, 2699399, 2914958, 3718468, 9153233 and 11 more]; ACOX1 [PMID 7649996, 7775433, 9665099, 9862787, 10407780, 10709654 and 5 more]; ACSL1 [PMID 1429740, 2699399, 2914958, 9665099, 9784915, 10479480 and 2 more]; ACSL3 [PMID 1429740, 2699399, 2914958, 9665099, 9784915, 10479480 and 2 more]; ACSL4 [PMID 1429740, 2699399, 2914958, 9665099, 9784915, 10479480 and 2 more]; ACSL5 [PMID 1429740, 2699399, 2914958, 9665099, 9784915, 10479480 and 2 more]; ADH1A [PMID 1429740, 2699399, 2914958, 9665099]; ADH1B [PMID 1429740, 2699399, 2914958, 9665099]; ADH1C [PMID 1429740, 2699399, 2914958, 9665099]; ADH4 [PMID 1429740, 2699399, 2914958, 9665099]; ADH5 [PMID 1429740, 2699399, 2914958, 9665099]; ADH6 [PMID 1429740, 2699399, 2914958, 9665099]; ADH7 [PMID 1429740, 2699399, 2914958, 9665099]; ALAS1 [PMID 1429740, 1939222, 2095458, 2188967, 2263504, 2365818 and 10 more]; ALAS2 [PMID 1429740, 1939222, 2095458, 2188967, 2263504, 2365818 and 10 more]; AMT [PMID 2699399, 9665099, 15355973]; BCAT2 [PMID 1429740, 2188967, 2365818, 2914958, 6933702, 7918575 and 8 more]; BCKDHA [PMID 1429740, 2699399, 2914958, 9665099]; CPT2 [PMID 1429740, 1528846, 2365818, 2699399, 2914958, 3718468 and 2 more].
BCKDHB catalyses a step that follows the step catalysed by CRAT [PMID 1429740, 2365818, 2699399, 2914958, 3718468, 3759988 and 4 more]; CS [PMID 1429740, 2188967, 2699399, 2914958, 6824331, 7918575 and 11 more]; CYP24A1 [PMID 9665099, 11012668, 11013238]; DBT [PMID 1429740, 2699399, 2914958, 9665099]; DLD [PMID 1429740, 2699399, 2914958, 9665099, 15355973]; ECHS1 [PMID 1429740, 2699399, 2914958, 8188708, 9665099, 11580916]; ENPP1 [PMID 1121274, 1429740, 1679347, 2699399, 2914958, 3194209 and 3 more]; ENTPD1 [PMID 1429740, 2699399, 2914958, 7592562, 9665099, 11013238 and 7 more]; ENTPD3 [PMID 1429740, 2699399, 2914958, 7592562, 9665099, 11013238 and 7 more]; ENTPD8 [PMID 1429740, 2699399, 2914958, 7592562, 9665099, 11013238 and 7 more]; GCAT [PMID 1429740, 2263504, 2365818, 2699399, 2914958, 3718468 and 3 more]; GCSH [PMID 2699399, 9665099, 15355973]; GLDC [PMID 2699399, 9665099, 15355973]; GLYAT [PMID 657530, 931988, 1429740, 2188967, 2365818, 2699399 and 14 more]; GPX4 [PMID 9665099, 11013238, 12427732]; HACD1 [PMID 8602861, 8661012, 10395894, 10721716, 15489334]; HACD2 [PMID 8602861, 8661012, 10395894, 10721716, 15489334]; HADHB [PMID 1429740, 2188967, 2699399, 2914958, 7649996, 7775433 and 16 more]; HMGCS2 [PMID 1429740, 2188967, 2365818, 2699399, 2914958, 3718468 and 8 more]; MCAT [PMID 1429740, 2188967, 2699399, 2914958, 7918575, 9665099 and 4 more]; MCCC1 [PMID 1429740, 2699399, 2914958, 7059658, 9665099]; MCCC2 [PMID 1429740, 2699399, 2914958, 7059658, 9665099]; NAGS [PMID 1429740, 2188967, 2365818, 2699399, 2914958, 3718468 and 11 more]; NEU2 [PMID 10191093, 11522391, 12192086]; NEU4 [PMID 10191093, 11522391, 12192086].
BCKDHB catalyses a step that follows the step catalysed by OGDH [PMID 3298976, 4074362]; OGDHL [PMID 3298976, 4074362]; PANK1 [PMID 1121274, 1429740, 1679347, 2699399, 2914958, 3194209 and 3 more]; PANK2 [PMID 1121274, 1429740, 1679347, 2699399, 2914958, 3194209 and 3 more]; PANK3 [PMID 1121274, 1429740, 1679347, 2699399, 2914958, 3194209 and 3 more]; PANK4 [PMID 1121274, 1429740, 1679347, 2699399, 2914958, 3194209 and 3 more]; PCBD1 [PMID 10727395]; PDHA1 [PMID 7317032]; PDHA2 [PMID 7317032]; PDHB [PMID 7317032]; PRDX3 [PMID 9665099, 11013238, 12427732]; QDPR [PMID 10727395]; QPRT [PMID 422125, 1577759, 4288894, 4803836, 9689047, 11522391 and 1 more]; SCD [PMID 1429740, 2699399, 2914958, 8076640, 9620315, 9665099]; SCD5 [PMID 1429740, 2699399, 2914958, 8076640, 9620315, 9665099]; SCP2 [PMID 1429740, 2699399, 2914958, 9665099, 10706581]; SDS [PMID 34392, 1429740, 2699399, 2914958, 3718468, 6151837 and 6 more]; SLC16A10 [PMID 11827462]; SLC17A5 [PMID 2768261, 10581036, 11522391, 12192086]; SLC25A16 [PMID 1429740, 2188967, 2699399, 2914958, 7918575, 9665099 and 7 more]; SLC6A14 [PMID 11133652, 12719981, 18195088]; SLC7A5 [PMID 14770309, 14770310]; SLC7A6 [PMID 14770309, 14770310]; SOD2 [PMID 9376114, 9665099, 11013238, 12649272]; SPR [PMID 1429740, 1735445, 1988962, 2355017, 2699399, 2914958 and 4 more].
BCKDHB catalyses a step that follows the step catalysed by SUCLA2 [PMID 1429740, 2188967, 2699399, 2914958, 7918575, 9665099 and 11 more]; SUCLG1 [PMID 1429740, 2188967, 2699399, 2914958, 7918575, 9665099 and 12 more]; SUCLG2 [PMID 1429740, 2188967, 2699399, 2914958, 7918575, 9665099 and 11 more]; TST [PMID 1953758, 9070219, 9665099, 11013238]; TUBA8 [PMID 1429740, 2699399, 2914958, 8188708, 9665099, 11580916].
BCKDHB catalyses a step that precedes the step catalysed by ABCA1 [PMID 14770309, 14770310]; ACAA2 [PMID 1429740, 2699399, 2914958, 7649996, 7775433, 7923814 and 12 more]; ACAD8 [PMID 1429740, 2365818, 2699399, 2914958, 9665099, 11013134]; ACADM [PMID 1429740, 2565344, 2699399, 2914958, 3035565, 9665099 and 4 more]; ACADS [PMID 2565344, 2699399, 3035565, 9665099, 20195903, 20490924]; ACADSB [PMID 1429740, 2914958, 9621512, 11013134]; ACADVL [PMID 2699399, 9665099, 20195903, 20490924]; ACAT1 [PMID 676035, 2699399, 9665099]; ACOT2 [PMID 2699399, 9153233, 9665099, 10092594, 10578051, 10817395 and 6 more]; ACOT7 [PMID 2699399, 9153233, 9665099, 10092594, 10578051, 10817395 and 6 more]; ACSL1 [PMID 2699399, 9665099, 9784915, 10479480, 10675551, 11707336]; ACSL3 [PMID 2699399, 9665099, 9784915, 10479480, 10675551, 11707336]; ACSL4 [PMID 2699399, 9665099, 9784915, 10479480, 10675551, 11707336]; ACSL5 [PMID 2699399, 9665099, 9784915, 10479480, 10675551, 11707336]; ACSM1 [PMID 2699399, 3297476, 9665099, 11470804]; ACSS1 [PMID 2699399, 4326157, 9665099, 11150295]; ADH1A [PMID 2699399, 9665099]; ADH1B [PMID 2699399, 9665099]; ADH1C [PMID 2699399, 9665099]; ADH4 [PMID 2699399, 9665099]; ADH5 [PMID 2699399, 9665099]; ADH6 [PMID 2699399, 9665099]; ADH7 [PMID 2699399, 9665099]; ALDH6A1 [PMID 1527093, 2699399, 6418146, 9665099, 10947204]; AMT [PMID 2699399, 9665099, 15355973].
BCKDHB catalyses a step that precedes the step catalysed by CAT [PMID 1657986, 3755525, 9665099, 11013238]; CMAS [PMID 9689047, 11522391, 12192086]; CPT2 [PMID 1528846, 1988962, 2699399, 9665099, 11274214]; CRAT [PMID 2699399, 3759988, 9665099, 11257506]; DBI [PMID 1429740, 2914958, 8001684, 11859412, 16908521, 20511713]; DLD [PMID 1542694, 2699399, 9665099, 12372595, 15355973, 16436377]; DLST [PMID 1542694, 2699399, 9665099]; ECHS1 [PMID 2699399, 9665099, 20195903, 20490924]; ENPP1 [PMID 1121274, 1679347, 2699399, 3194209, 6378901, 8241273 and 1 more]; ENTPD1 [PMID 2699399, 7592562, 9665099]; ENTPD3 [PMID 2699399, 7592562, 9665099]; ENTPD8 [PMID 2699399, 7592562, 9665099]; GCAT [PMID 2699399, 9665099, 10712613]; GCSH [PMID 2699399, 9665099, 15355973]; GLDC [PMID 2699399, 9665099, 15355973]; GLYAT [PMID 657530, 1429740, 2699399, 2914958, 3707752, 9665099 and 3 more]; GMPS [PMID 2699399, 4073493, 9665099]; GPX4 [PMID 9665099, 11013238, 12427732]; HADH [PMID 2699399, 9665099, 20195903, 20490924]; HADHB [PMID 1429740, 2699399, 2914958, 7649996, 7775433, 7923814 and 12 more]; IDO1 [PMID 10564724]; IVD [PMID 1429740, 2365818, 2914958, 7640268, 9214289]; LEFTY1 [PMID 1429740, 2914958, 3597357, 9214289]; MCAT [PMID 2699399, 9665099, 12882974]; MCCC1 [PMID 2699399, 7059658, 9665099].
BCKDHB catalyses a step that precedes the step catalysed by MCCC2 [PMID 2699399, 7059658, 9665099]; NAGS [PMID 2699399, 7126172, 8898873, 9665099, 12459178, 12594532]; OGDH [PMID 1542694, 2699399, 3298976, 4074362, 9665099]; OGDHL [PMID 3298976, 4074362]; PAH [PMID 9450897, 10727395]; PANK1 [PMID 1121274, 1679347, 2699399, 3194209, 6378901, 8241273 and 1 more]; PANK2 [PMID 1121274, 1679347, 2699399, 3194209, 6378901, 8241273 and 1 more]; PANK3 [PMID 1121274, 1679347, 2699399, 3194209, 6378901, 8241273 and 1 more]; PANK4 [PMID 1121274, 1679347, 2699399, 3194209, 6378901, 8241273 and 1 more]; PDHA1 [PMID 2699399, 7317032, 9665099, 12372595, 16436377]; PDHA2 [PMID 2699399, 7317032, 9665099, 12372595, 16436377]; PDHB [PMID 2699399, 7317032, 9665099, 12372595, 16436377]; PDHX [PMID 1542694, 2699399, 9665099, 12372595, 16436377]; PRDX3 [PMID 9665099, 11013238, 12427732]; PYCR1 [PMID 1429740, 2914958, 3597357, 9214289]; PYCR2 [PMID 1429740, 2914958, 3597357, 9214289]; PYCR3 [PMID 1429740, 2914958, 3597357, 9214289]; QDPR [PMID 10727395]; QPRT [PMID 422125, 1577759, 4288894, 4803836, 9689047, 11522391 and 1 more]; SCD [PMID 2699399, 8076640, 9620315, 9665099]; SCD5 [PMID 2699399, 8076640, 9620315, 9665099]; SCP2 [PMID 2699399, 9665099, 10706581]; SLC16A10 [PMID 11827462]; SLC17A5 [PMID 2768261, 10581036, 11522391, 12192086]; SLC18A2 [PMID 12827358, 15383652].
BCKDHB catalyses a step that precedes the step catalysed by SLC25A16 [PMID 2699399, 9665099, 14598172]; SLC7A5 [PMID 14770309, 14770310]; SLC7A6 [PMID 14770309, 14770310]; SPR [PMID 1735445, 1988962, 2355017, 2699399, 6361812, 7892212 and 1 more]; SUCLA2 [PMID 2699399, 9665099, 9765291, 13783048]; SUCLG1 [PMID 2699399, 9665099, 9765291, 13783048]; SUCLG2 [PMID 2699399, 9665099, 9765291, 13783048]; TDO2 [PMID 8666386]; TPH1 [PMID 10727395, 12379098]; TPH2 [PMID 10727395, 12379098]; TST [PMID 1953758, 9070219, 9665099, 11013238].
BCKDHB controls consumption of 3-methyl-2-oxobutanoate [PMID 1429740, 2188967, 2365818, 2914958, 7918575, 10745006 and 2 more]; 3-methyl-2-oxovalerate [PMID 1429740, 2188967, 2914958, 7918575, 10745006, 11839747 and 1 more]; 4-methyl-2-oxopentanoate [PMID 1429740, 2188967, 2365818, 2914958, 7918575, 10745006 and 2 more]; 5,6,7,8-tetrahydrobiopterin; 5-hydroxy-L-tryptophan; 6,7-dihydrobiopterin; L-tryptophan; N-acetylneuraminate [PMID 11522391, 12192086]; N-glycoloylneuraminate [PMID 11522391, 12192086]; S(8)-(2-methylpropanoyl)dihydrolipoamide [PMID 2699399, 9665099]; coenzyme A(4-) [PMID 1429740, 2188967, 2365818, 2699399, 2914958, 3718468 and 6 more]; dihydrolipoamide [PMID 2699399, 9665099]; hydrogen peroxide [PMID 9665099, 11013238]; hypothiocyanous acid [PMID 9665099, 11013238]; isobutyryl-CoA(4-) [PMID 2699399, 9665099]; thiocyanate [PMID 9665099, 11013238].
BCKDHB controls production of 2-methylbutanoyl-CoA(4-) [PMID 1429740, 2914958, 9621512]; 5,6,7,8-tetrahydrobiopterin; 5-hydroxy-L-tryptophan; 6,7-dihydrobiopterin; L-tryptophan; N-acetylneuraminate [PMID 11522391, 12192086]; N-glycoloylneuraminate [PMID 11522391, 12192086]; S(8)-(2-methylpropanoyl)dihydrolipoamide [PMID 2699399, 9665099]; coenzyme A(4-) [PMID 2699399, 9665099]; dihydrolipoamide [PMID 2699399, 9665099]; hydrogen peroxide [PMID 9665099, 11013238]; hypothiocyanous acid [PMID 9665099, 11013238]; isobutyryl-CoA(4-) [PMID 1429740, 2188967, 2365818, 2699399, 2914958, 7918575 and 4 more]; isovaleryl-CoA(4-) [PMID 1429740, 2188967, 2365818, 2914958, 7918575, 10745006 and 2 more]; thiocyanate [PMID 9665099, 11013238].
BCKDHB is in a complex with BCKDHA [PMID 3593587, 10745006, 14681455, 17329260]; DBT [PMID 3593587, 10745006, 14681455, 17329260]; DLD [PMID 3593587, 10745006, 14681455, 17329260].